carbonylcyanide 4-trifluoromethoxyphenylhydrazone
Homo sapiens, Comparative Toxicogenomics Database, MeSH C108897

Effects on cell and tissue processes:
- Acetylcysteine inhibits the reaction [[carbonylcyanide 4-trifluoromethoxyphenylhydrazone results in increased abundance of Reactive Oxygen Species] which results in decreased cell population proliferation], in Fibroblasts, Cells, Cultured (PMID 17697939)
- carbonylcyanide 4-trifluoromethoxyphenylhydrazone results in decreased cell population proliferation, in Fibroblasts, Cells, Cultured (PMID 17697939)
- [carbonylcyanide 4-trifluoromethoxyphenylhydrazone results in increased abundance of Reactive Oxygen Species] which results in decreased cell population proliferation, in Fibroblasts, Cells, Cultured (PMID 17697939)
